Curated chemical-gene interactions, Comparative Toxicogenomics Database
Organism: organism not stated

Interactions in context:
- COLQ protein binds to the compound (PMID 22981737)

Compound: perlecan (MeSH C071927)
